crizotinib-resistant ALK mutants

Organism: Homo sapiens
Source: Reactome R-HSA-9717326

Part of: Drug resistance of ALK mutants

Crizotinib is a type I tyrosine kinase inhibitor that is approved for treatment of ALK-positive non-small cell lung cancer. Crizotinib is also effective against ALCL and IMTs. Development of resistance to crizotinib is not uncommon, however, with patients acquiring secondary mutations or amplifications of the ALK gene that limit the effectiveness of the drug. This pathway describes ALK mutants that are resistant to crizotinib-mediated inhibition (reviewed in Roskoski, 2013; Lin et al, 2017; Della Corte et al, 2018).
PMID: 29455642, 28122866, 23201355

Steps:

1. crizotinib-resistant ALK mutants don't bind crizotinib
The following ALK mutants show resistance to inhibition by crizotinib:
ALK L1122V: Ceccon et al, 2015 (moderate)
ALK T1151dup: Katayama et al, 2012
ALK T1151M: Noe et al, 2020
ALK L1152R: Sasaki et al, 2011
ALK C1156Y: Noe et al, 2020; Saber et al 2016; Huang et al, 2013; Choi et al, 2010; Gainor et al, 2016
ALK I1171N: Gainor et al, 2016; Zhang et al, 2011; Ceccon et al, 2013
ALK I1171S: Gainor et al, 2016; Zhang et al, 2011
ALK I1171T: Noe et al, 2020; Toyokawa et al, 2014; Gainor et al, 2016; Zhang et al, 2011; Zdzalik et al, 2014; Katayama et al, 2014
ALK F1174C: Noe et al, 2020; Friboulet et al, 2014
ALK F1174L: Noe et al, 2020; Sasaki et al, 2010; Heuckmann et al, 2011
ALK F1174V: Noe et al, 2020; Ou et al, 2014
ALK V1180L: Katayama et al, 2014
ALK L1196M: Gainor et al, 2016; Huang et al, 2013; Katayama et al, 2012; Kim et al, 2013; Choi et al, 2010; Doebele et al, 2012; Friboulet et al, 2014; Heuckmann et al, 2011; Huang et al, 2013
ALK L1196Q: Ceccon et al, 2013
ALK L1198P: Heuckmann et al, 2011
ALK G1202R: Katayama et al, 2012; Noe et al, 2020; Kougiomtzi et al, 2019; Gainor et al, 2016, Ou et al, 2016; Chuang et al, 2019
ALK D1203N: Heuckmann et al, 2011
ALK S1206C: Ceccon et al, 2015
ALK S1206F: Noe et al, 2020
ALK S1206Y: Gainor et al, 2016; Friboulet et al, 2014; Katayama et al, 2012; Noe et al, 2020
ALK G1228A: Ai et al, 2018
ALK G1269A: Noe et al, 2020; Saber et al, 2016; Gainor et al, 2016; Friboulet et al, 2014; Huang et al, 2013; Kim et al, 2013; Xu et al, 2019; Doebele et al, 2012; Heuckmann et al, 2011; Amin et al, 2016
ALK G1269S: Heuckmann et al, 2011
Failed reaction: it does not take place, and no products form. Normal inputs: crizotinib resistant ALK mutants [plasma membrane] + PF2341066 [cytosol]
Where:
  crizotinib resistant ALK mutants = any of ALK L1122V dimer, ALK T1151dup dimer, ALK T1151M dimer, ALK L1152R dimer, ALK C1156Y dimer, ALK I1171N dimer, ALK I1171S dimer, ALK I1171T dimer, ALK F1174C dimer, ALK F1174L dimer, ALK F1174V dimer, ALK V1180L dimer, ALK L1196M dimer, ALK L1196Q dimer, ALK L1198P dimer, ALK G1202R dimer, ALK D1203N dimer, ALK S1206C dimer, ALK S1206F dimer, ALK S1206Y dimer, ALK G1128A dimer, ALK G1269A dimer, ALK G1269S dimer
  ALK L1122V dimer = complex of 2 ALK L1122V
  ALK T1151dup dimer = complex of 2 ALK T1151dup
  ALK T1151dup: with Insertion of residues 1151 to 1151 at 1152 from UniProt:Q9UM73 ALK
  ALK T1151M dimer = complex of 2 ALK T1151M
  ALK L1152R dimer = complex of 2 ALK L1152R
  ALK C1156Y dimer = complex of 2 ALK C1156Y
  ALK I1171N dimer = complex of 2 ALK I1171N
  ALK I1171S dimer = complex of 2 ALK I1171S
  ALK I1171T dimer = complex of 2 ALK I1171T
  ALK F1174C dimer = complex of 2 ALK F1174C
  ALK F1174L dimer = complex of 2 ALK F1174L
  ALK F1174V dimer = complex of 2 ALK F1174V
  ALK V1180L dimer = complex of 2 ALK V1180L
  ALK L1196M dimer = complex of 2 ALK L1196M
  ALK L1196Q dimer = complex of 2 ALK L1196Q
  ALK L1198P dimer = complex of 2 ALK L1198P
  ALK G1202R dimer = complex of 2 ALK G1202R
  ALK D1203N dimer = complex of 2 ALK D1203N
  ALK S1206C dimer = complex of 2 ALK S1206C
  ALK S1206F dimer = complex of 2 ALK S1206F
  ALK S1206Y dimer = complex of 2 ALK S1206Y
  ALK G1128A dimer = complex of 2 ALK G1128A
  ALK G1269A dimer = complex of 2 ALK G1269A
  ALK G1269S dimer = complex of 2 ALK G1269S
  PF2341066 = crizotinib [Guide to Pharmacology:4903]
PMID: 31712133, 27045755, 21791641, 23239810, 27432227, 21502504, 21030459, 25393798, 21948233, 20979473, 31749991, 30089600, 22235099, 23344087, 24736079, 30675302, 22277784, 23434628, 24675041

Participating genes (1): ALK